OptFlux repository model iMA871: Glutamate and glutamine metabolism
Organism: an organism that the file does not name
8 reactions and 10 genes.

reaction | equation | compartment | EC | gene rule | PMID
Delta-1-pyrroline-5-carboxylate dehydrogenase | NADP(+)_C21H28N7O17P3 + 2 H2O_H2O + L-Glutamate 5-semialdehyde_C5H9NO3 → NADPH_C21H30N7O17P3 + L-Glutamate_C5H9NO4 | mitochondria | 1.5.1.12 | g52149 or g208879 | -
Delta-1-pyrroline-5-carboxylate dehydrogenase | NAD(+)_C21H27N7O14P2 + 2 H2O_H2O + (S)-1-Pyrroline-5-carboxylate_C5H7NO2 → NADH_C21H29N7O14P2 + L-Glutamate_C5H9NO4 | mitochondria | 1.5.1.12 | g52149 or g208879 | -
Glutamate dehydrogenase | H2O_H2O + L-Glutamate_C5H9NO4 + NAD(+)_C21H27N7O14P2 → NADH_C21H29N7O14P2 + 2-Oxoglutarate_C5H6O5 + NH3_H3N | cytoplasm | 1.4.1.2 | g37620 | -
Glutamate dehydrogenase (gdhA) | 2-Oxoglutarate_C5H6O5 + NH3_H3N + NADPH_C21H30N7O17P3 → H2O_H2O + L-Glutamate_C5H9NO4 + NADP(+)_C21H28N7O17P3 | cytoplasm | 1.4.1.4 | g203758 | -
Glutamate-ammonia ligase | NH3_H3N + L-Glutamate_C5H9NO4 + ATP_C10H16N5O13P3 → Orthophosphate_H3O4P + ADP_C10H15N5O10P2 + L-Glutamine_C5H10N2O3 | cytoplasm | 6.3.1.2 | g49256 or g48679 | -
Glutaminase A | L-Glutamine_C5H10N2O3 → NH3_H3N + L-Glutamate_C5H9NO4 | cytoplasm | 3.5.1.2 | g197415 or g208953 | -
Glutamate synthase (NADPH) | 2-Oxoglutarate_C5H6O5 + NADPH_C21H30N7O17P3 + L-Glutamine_C5H10N2O3 → 2 L-Glutamate_C5H9NO4 + NADP(+)_C21H28N7O17P3 | cytoplasm | 1.4.1.14 | g196278 | -
Glutamate synthase (NADH) | NADH_C21H29N7O14P2 + 2-Oxoglutarate_C5H6O5 + L-Glutamine_C5H10N2O3 → 2 L-Glutamate_C5H9NO4 + NAD(+)_C21H27N7O14P2 | cytoplasm | 1.4.1.13 | g209263 | -